A KEGG ortholog group

Functional classification:
KEGG Orthology (KO) > Not Included in Pathway or Brite > Unclassified: genetic information processing > Viral proteins

This ortholog is Herelleviridae helicase DnaB-like.
KEGG ortholog K26879
